The Mitochondrial EF Hand Ca2+ Uniporter Regulator (MICU) Family (TC 8.A.44)

Transporter Classification Database family. Class 8: Accessory Factors Involved in Transport; subclass 8.A: Auxiliary transport proteins. Superfamily: Calmodulin/Calcineurin/KChIP (CaCa) Superfamily.

Mitochondrial calcium uptake plays a central role in cell physiology by stimulating ATP production, shaping cytosolic calcium transients, and regulating cell death. CBARA1 has incorectly been thought to be the uniporter (Perocchi et al. 2010). Silencing MICU1 does not disrupt mitochondrial respiration or membrane potential, but abolishes mitochondrial calcium entry and attenuates the metabolic coupling between cytosolic calcium transients and activation of matrix dehydrogenases. MICU1 and MICU2 are associated with the mitochondrial inner membrane, and each protein has two canonical EF hands that are essential for activity, suggesting a role in calcium sensing. MICU1 represents the founding member of a set of proteins required for high capacity mitochondrial calcium uptake (Perocchi et al., 2010). It is linked to the uniporter, MUC (TC# 1.A.77) via a 10kD 1 TMS protein called EMRE (TC# 8.A.45) in a large complex of about 480,000 Daltons (Sancak et al. 2013).

MICU homologues show limited sequence similarities to bifunctional glutamine amidotransferase/anthranilate phosphoribosyl transferase. Homologues are found in a wide range of eukaryotes. These proteins probably have 1 targetting TMSs that may be cleaved off after import into mitochondria. These proteins are homologous throughout much of their lengths to the N-terminal 300aas of EF-hand domain-containing proteins such as Arulan (2.A.29.14.1). MICU is a regulator of MCU (1.A.77) (Baughman et al., 2011), a conclusion that has been substantiated in two studies published in 2012 (Mallilankaraman et al. 2012a; Mallilankaraman et al. 2012b). EMRE interacts with MCU and MICU via its transmembrane helices. It maintains tight MICU regulation of the MCU pore, a role that involves EMRE binding to MICU1 using its conserved C-terminal polyaspartate tail. EMRE ensures that all transport-competent uniporters are tightly regulated, responding appropriately to a dynamic intracellular Ca2+ landscape (Tsai et al. 2016).

The generalized reaction regulated by MICU1 and MICU2 in mammals is:

Ca2+(cytoplasm) → Ca2+(mitochondrial matrix)